Type: synthetic organic

Targets:
- phosphodiesterase 4D [PDE4D] (inhibitor, inhibition; pIC50 7.4; human; PMID 30108788)
- tyrosine kinase 2 [TYK2] (inhibitor, inhibition; pIC50 8.4; human; PMID 30108788)

Ligand: compound 29 [Moslin et al., 2017]